# AMYOTROPHIC LATERAL SCLEROSIS 1, AUTOSOMAL RECESSIVE
Organism: Homo sapiens
Source: DisGeNet, disease

Members (2):
1. DCTN1, SOD1